Ortholog: stage V sporulation protein G
KEGG ortholog K06412
Symbol: spoVG

[Functional classification]
  KEGG Orthology (KO) > Not Included in Pathway or Brite > Unclassified: signaling and cellular processes > Cell growth

[Genes in model organisms]
  Bacillus subtilis subsp. subtilis 168: spoVG

[Cross-references]
  COG: COG2088

[References]
  Matsuno K and Sonenshein AL. Role of SpoVG in asymmetric septation in Bacillus subtilis. J Bacteriol 181:3392-401 (1999) PMID:10348850
